MNXR167693: reaction in the MetaNetX namespace

Reaction: a sphingomyelin (MNXM1364429) [side 1] = a sphingomyelin (MNXM1364429) [side 2]
Mass and charge balanced. Transport between compartments.
Compounds:
- a sphingomyelin (MNXM1364429; chebi:17636), C24H48N2O6P*, charge 0, SMILES [*]C(=O)N[C@@H](COP(=O)([O-])OCC[N+](C)(C)C)[C@H](O)/C=C/CCCCCCCCCCCCC

The same reaction in each source database:
- Rhea 39727: a sphingomyelin(in) = a sphingomyelin(out)
